RHEA:68556: UDP-N-acetyl-alpha-D-quinovosamine dehydrogenase

Enzyme classification: EC 1.1.1.426, UDP-N-acetyl-alpha-D-quinovosamine dehydrogenase
Equation: UDP-N-acetyl-alpha-D-quinovosamine + NAD(+) = UDP-2-acetamido-2,6-dideoxy-alpha-D-xylo-hex-4-ulose + NADH + H(+)
Left side:
- UDP-N-acetyl-alpha-D-quinovosamine [UDP-N-acetyl-α-D-quinovosamine(2−)]: CHEBI:176522; formula C17H25N3O16P2, charge -2; SMILES CC(=O)N[C@H]1[C@@H](OP(=O)([O-])OP(=O)([O-])OC[C@H]2O[C@@H](n3ccc(=O)[nH]c3=O)[C@H](O)[C@@H]2O)O[C@H](C)[C@@H](O)[C@@H]1O
- NAD(+) [NAD(1−)]: CHEBI:57540; formula C21H26N7O14P2, charge -1; SMILES NC(=O)c1ccc[n+]([C@@H]2O[C@H](COP(=O)([O-])OP(=O)([O-])OC[C@H]3O[C@@H](n4cnc5c(N)ncnc54)[C@H](O)[C@@H]3O)[C@@H](O)[C@H]2O)c1
Right side:
- UDP-2-acetamido-2,6-dideoxy-alpha-D-xylo-hex-4-ulose [UDP-2-acetamido-2,6-dideoxy-α-D-xylo-hex-4-ulose(2−)]: CHEBI:62375; formula C17H23N3O16P2, charge -2; SMILES CC(=O)N[C@H]1[C@@H](OP(=O)([O-])OP(=O)([O-])OC[C@H]2O[C@@H](n3ccc(=O)[nH]c3=O)[C@H](O)[C@@H]2O)O[C@H](C)C(=O)[C@@H]1O
- NADH [NADH(2−)]: CHEBI:57945; formula C21H27N7O14P2, charge -2; SMILES NC(=O)C1=CN([C@@H]2O[C@H](COP(=O)([O-])OP(=O)([O-])OC[C@H]3O[C@@H](n4cnc5c(N)ncnc54)[C@H](O)[C@@H]3O)[C@@H](O)[C@H]2O)C=CC1
- H(+) [hydron]: CHEBI:15378; formula H, charge 1; SMILES [H+]
Reaction SMILES (left to right): CC(=O)N[C@H]1[C@@H](OP(=O)([O-])OP(=O)([O-])OC[C@H]2O[C@@H](N3C=CC(=O)NC3=O)[C@H](O)[C@@H]2O)O[C@H](C)[C@@H](O)[C@@H]1O.NC(=O)C1=CC=C[N+]([C@@H]2O[C@H](COP(=O)([O-])OP(=O)([O-])OC[C@H]3O[C@@H](N4C=NC5=C4N=CN=C5N)[C@H](O)[C@@H]3O)[C@@H](O)[C@H]2O)=C1>>CC(=O)N[C@H]1[C@@H](OP(=O)([O-])OP(=O)([O-])OC[C@H]2O[C@@H](N3C=CC(=O)NC3=O)[C@H](O)[C@@H]2O)O[C@H](C)C(=O)[C@@H]1O.NC(=O)C1=CN([C@@H]2O[C@H](COP(=O)([O-])OP(=O)([O-])OC[C@H]3O[C@@H](N4C=NC5=C4N=CN=C5N)[C@H](O)[C@@H]3O)[C@@H](O)[C@H]2O)C=CC1.[H+]
Status: approved, chemically balanced.
Gene Ontology function: GO:0102538 UDP-N-acetyl-alpha-D-quinovosamine dehydrogenase activity
Cross-references: MetaCyc RXN-14767; KEGG R12760

Enzymes curated in Swiss-Prot (2 proteins, 2 organisms):
- Rhizobium etli: wreQ, UDP-N-acetyl-alpha-D-quinovosamine dehydrogenase (Q6TP29; physiological direction right-to-left; experimental; PMID:24817117)
- Pseudomonas aeruginosa: wbpV, UDP-N-acetyl-alpha-D-quinovosamine dehydrogenase (Q9RHC9; physiological direction right-to-left; curator inference; PMID:24817117)

Literature: PMID:24817117, PMID:14551189
